aloe emodin
Rattus norvegicus, Comparative Toxicogenomics Database, MeSH C518327

Effects on cell and tissue processes:
- aloe emodin inhibits the reaction [[APP protein alternative form binds to APP protein alternative form] which results in increased positive regulation of neuron death], in Hippocampus, Neurons (PMID 25938872)
- aloe emodin inhibits the reaction [[[APP protein alternative form binds to APP protein alternative form] which results in increased positive regulation of reactive oxygen species biosynthetic process] which results in increased abundance of Reactive Oxygen Species], in Hippocampus, Neurons (PMID 25938872)
